Physiome JSim model: Comp1FlowReactionXa2Ua_0

MODEL NUMBER: MODEL NAME: Comp1FlowReactionXa2Ua SHORT DESCRIPTION: In a single compartment with flow, substrates Xa (Xanthine) and Ua (Uric acid convert to each other. DIAGRAM:
+-----------------------------+ F*Cin --> -->F*(Cout+Dout) | C0 kc2d D0 | | C----->D | | <---- | | kd2c | | V | | instantaneously well-mixed | +-----------------------------+
DETAILED DESCRIPTION:
This is a one compartment model with flow and a reaction. In the absence of flow or other reactions (with no back reaction) the situration modeled is a "Progres" experiment as Xa converts to Ua. The file contains a data set on the conversion of Xanthine to Uric Acid taken from Escribano et al 1988. The program includes a back reaction, Uric Acid to Xanthine. Optimizing on Flow, the initial concentration of Xanthine, and the two reaction rates sets both flow and the backwards reaction rate to zero. The plots of the data and the model curves show that this model does not describe the measurements. The reaction rate appears to be too fast initially and too slow later. The misfitting relegates the first order reaction model used here to the dustbin. See models 320, 321, 322, 323, 324.
SHORTCOMINGS/GENERAL COMMENTS: - Shows the inadequacy of this model to fit the data set on Xa to Ua and therefore asks for a better model.
KEY WORDS: Course, compartment, compartmental, tutorial, flow, decay, clearance, Comp1FlowDecay, Comp1FlowReaction, Xanthine, Uric acid
REFERENCES:
Bassingthwaighte James B., Chinn Tamara Meiko, Re-examining Michaelis-Menten enzyme kinetics for xanthine oxidase, Adv Physiol Educ 37: 37-48, 2013
Escribano, J., Garcia-Canovas, F., and Garcia-Carmona,F. A kinetic study of hypoxanthine oxidation by milk xanthine oxidase. Biochem. J. 254: 829-833, 1988.
Michaelis L and Menten ML. Die Kinetik der Invertinwirkung. Biochem Z 49: 333-369, 1913.
REVISION HISTORY:
JSim SOFTWARE COPYRIGHT AND REQUEST FOR ACKNOWLEDGMENT OF USE:
JSim software was developed with support from NIH grants HL088516, and HL073598. Please cite these grants in any publication for which this software is used and send one reprint of published abstracts or articles to the address given below. Academic use is unrestricted. Software may be copied so long as this copyright notice is included.
Contact Information:
The National Simulation Resource, Director J. B. Bassingthwaighte, Department of Bioengineering, University of Washington, Seattle, WA 98195-5061


Rules and equations
- d(Xa)/dt = (F / V * (Xain - Xaout) - Gx2u / V * Xa + Gu2x / V * Ua) * 0.0166667
- d(Ua)/dt = (F / V * Uaout * (-1) + Gx2u / V * Xa - Gu2x / V * Ua) * 0.0166667
- Xaout = Xa
- Uaout = Ua
- Q = V * (Xa + Ua) * 1000
- d(Qint)/dt = F * (Xain - (Xaout + Uaout)) * 16.6667

Parameters
Ua0 = 0 mM; Qint nanomol/g; Xain mM; V = 1 ml/g; Gx2u = 5 ml/(g*min); F = 1 ml/(g*min); Xa0 = 94 mM; Gu2x = 4 ml/(g*min); Ua mM; Xa mM

Initial assignments
- Ua = Ua0
- Qint = V * (Xa + Ua) * 1000
- Xa = Xa0